# TGFB (PW002525)

Organism: Homo sapiens
Category: Disease

## Proteins
5'-nucleotidase (NT5E, P21589)

## Genes in the diagram
PTK2B